Curated chemical-gene interactions, Comparative Toxicogenomics Database
Organism: organism not stated

Interactions in context:
- the compound binds to and results in increased activity of HTR1A protein (PMID 16952156)

Compound: osemozotan (MeSH C096294)
